Module: Incomplete reductive citrate cycle, acetyl-CoA => oxoglutarate
KEGG module M00620
Class: Pathway modules > Energy metabolism > Carbon fixation

## Reaction steps
Step 1: Acetyl-CoA => Pyruvate. 2 Reduced ferredoxin + Acetyl-CoA + CO2 + 2 H+ <=> 2 Oxidized ferredoxin + Pyruvate + CoA (R01196, EC 1.2.7.1, 1.2.7.11); catalysed by pyruvate ferredoxin oxidoreductase alpha subunit (porA, K00169), pyruvate ferredoxin oxidoreductase beta subunit (porB, K00170), pyruvate ferredoxin oxidoreductase delta subunit (porD, K00171), pyruvate ferredoxin oxidoreductase gamma subunit (porC, porG, K00172), 2-oxoglutarate/2-oxoacid ferredoxin oxidoreductase subunit alpha (korA, oorA, K00174), 2-oxoglutarate/2-oxoacid ferredoxin oxidoreductase subunit beta (korB, oorB, K00175).
Step 2: Pyruvate => Oxaloacetate. ATP + Pyruvate + HCO3- <=> ADP + Orthophosphate + Oxaloacetate (R00344, EC 6.4.1.1); catalysed by pyruvate carboxylase subunit A (pycA, K01959), pyruvate carboxylase subunit B (pycB, K01960).
Step 3: Oxaloacetate => (S)-Malate. (S)-Malate + NAD+ <=> Oxaloacetate + NADH + H+ (R00342, EC 1.1.1.299, 1.1.1.37); catalysed by malate dehydrogenase (mdh, K00024). Genes: E. coli mdh.
Step 4: (S)-Malate => Fumarate. (S)-Malate <=> Fumarate + H2O (R01082, EC 4.2.1.2); catalysed by fumarate hydratase subunit alpha (fumA, K01677), fumarate hydratase subunit beta (fumB, K01678).
Step 5: Fumarate => Succinate. Fumarate + Coenzyme M + Coenzyme B <=> Succinate + Coenzyme M 7-mercaptoheptanoylthreonine-phosphate heterodisulfide (R10660, EC 1.3.4.1); catalysed by fumarate reductase (CoM/CoB) subunit A (tfrA, K18209), fumarate reductase (CoM/CoB) subunit B (tfrB, K18210).
Step 6: Succinate => Succinyl-CoA. ATP + Succinate + CoA <=> ADP + Orthophosphate + Succinyl-CoA (R00405, EC 6.2.1.5); catalysed by succinyl-CoA synthetase alpha subunit (sucD, K01902), succinyl-CoA synthetase beta subunit (sucC, K01903). Genes: E. coli sucD, sucC.
Step 7: Succinyl-CoA => 2-Oxoglutarate. 2 Reduced ferredoxin + Succinyl-CoA + CO2 + 2 H+ <=> 2 Oxidized ferredoxin + 2-Oxoglutarate + CoA (R01197, EC 1.2.7.11, 1.2.7.3); catalysed by 2-oxoglutarate/2-oxoacid ferredoxin oxidoreductase subunit alpha (korA, oorA, K00174), 2-oxoglutarate/2-oxoacid ferredoxin oxidoreductase subunit beta (korB, oorB, K00175), 2-oxoglutarate ferredoxin oxidoreductase subunit delta (korD, oorD, K00176), 2-oxoglutarate ferredoxin oxidoreductase subunit gamma (korC, oorC, K00177).

## Required orthologs, block by block
Step 1: complex of pyruvate ferredoxin oxidoreductase alpha subunit (porA, K00169) + pyruvate ferredoxin oxidoreductase beta subunit (porB, K00170) + pyruvate ferredoxin oxidoreductase delta subunit (porD, K00171) + pyruvate ferredoxin oxidoreductase gamma subunit (porC, porG, K00172)
Step 2: complex of pyruvate carboxylase subunit A (pycA, K01959) + pyruvate carboxylase subunit B (pycB, K01960)
Step 3: malate dehydrogenase (mdh, K00024)
Step 4: complex of fumarate hydratase subunit alpha (fumA, K01677) + fumarate hydratase subunit beta (fumB, K01678)
Step 5: complex of fumarate reductase (CoM/CoB) subunit A (tfrA, K18209) + fumarate reductase (CoM/CoB) subunit B (tfrB, K18210)
Step 6: complex of succinyl-CoA synthetase alpha subunit (sucD, K01902) + succinyl-CoA synthetase beta subunit (sucC, K01903)
Step 7: complex of 2-oxoglutarate/2-oxoacid ferredoxin oxidoreductase subunit alpha (korA, oorA, K00174) + 2-oxoglutarate/2-oxoacid ferredoxin oxidoreductase subunit beta (korB, oorB, K00175) + 2-oxoglutarate ferredoxin oxidoreductase subunit delta (korD, oorD, K00176) + 2-oxoglutarate ferredoxin oxidoreductase subunit gamma (korC, oorC, K00177)

## Logical definition
(K00169+K00170+K00171+K00172) (K01959+K01960) K00024 (K01677+K01678) (K18209+K18210) (K01902+K01903) (K00174+K00175+K00176+K00177)

## Organisms with the complete set
* 68 genomes: Archaea 68
* Including Methanocaldococcus jannaschii, Methanocaldococcus fervens, Methanocaldococcus vulcanius, Methanocaldococcus sp. FS406-22, Methanocaldococcus infernus, Methanocaldococcus bathoardescens

## Pathways
* Carbon fixation pathways in prokaryotes (map00720)
* Metabolic pathways (map01100)
* Microbial metabolism in diverse environments (map01120)
* Carbon metabolism (map01200)

## Comment
* Organism group: methanogenic archaea

## References
* Fuchs G and Stupperich E. Evidence for an incomplete reductive carboxylic acid cycle in Methanobacterium thermoautotrophicum. Arch Microbiol 118:121-5 (1978) PMID:29586
* Shieh JS and Whitman WB. Pathway of acetate assimilation in autotrophic and heterotrophic methanococci. J Bacteriol 169:5327-9 (1987) PMID:3667534
* Heim S et al. Thiol:fumarate reductase (Tfr) from Methanobacterium thermoautotrophicum--identification of the catalytic sites for fumarate reduction and thiol oxidation. Eur J Biochem 253:292-9 (1998) PMID:9578488
